Variant: POMGNT1 deficiency
KEGG variant 55624v1, Homo sapiens
Type: Loss of function
Gene: POMGNT1  protein O-linked mannose N-acetylglucosaminyltransferase 1 (beta 1,2-)

## Variations
- mutations; OmimVar: 606822

## Networks
- O-Glycan biosynthesis (nt06013)

## Diseases
- Muscular dystrophy-dystroglycanopathy (H02307)

## References
- Taniguchi K et al. Worldwide distribution and broader clinical spectrum of muscle-eye-brain disease. Hum Mol Genet 12:527-34 (2003) doi:10.1093/hmg/ddg043
